ZNF605: pathway-derived functional interactions
Reactome functional interaction network. Organism: Homo sapiens.

ZNF605 is acted on by [expression control] MYC, SIX5.